Reaction: a carbohydrate [side 1] = a carbohydrate [side 2]
Mass and charge balanced. Transport between compartments.

The same reaction in each source database:
- ModelSEED: Carbohydrates [outside] = Carbohydrates [inside]

Names: RXN0-1683.ce

Source identifiers: ModelSEED rxn28565
MetaNetX MNXR178369
